Pathway figure: Signaling pathways of GPR41 and GPR43 activated by SCFAs
Paper: Modulation of Short-Chain Fatty Acids as Potential Therapy Method for Type 2 Diabetes Mellitus. Ruiqi Tang, et al. Can J Infect Dis Med Microbiol. 2021;2021:6632266. PMC7801078, F3
Text mining of the figure suggests these Homo sapiens genes: FFAR2, FFAR3, ADCY2, ADCY3, ADCY5, ADCY6, ADCY8, ADCY9, ADCY10, ADCY4, ADCY1, ADCY7, PLCB3, PLCB4, PLCG1, PLCB1, PLCE1, PLCD4, PLCD3, PLCB2, PLCD1, PLCG2, PLCZ1

Caption: Signaling pathways of GPR41 and GPR43 activated by SCFAs. The signaling pathway downstream of each receptor is illustrated. AC, adenylate cyclase; [Ca2+]i, intracellular Ca2+ concentration; GPR, G protein-coupled receptor; IP3, inositol trisphosphate; PLC, phospholipase C; SCFAs, short-chain fatty acids.
